Kinetic measurements of one enzymatic reaction
Escherichia coli: diaminopropionate ammonia-lyase (EC 4.3.1.15), ygeX (P66899). Source: Gene cloning, purification, and characterization of 2,3-diaminopropionate ammonia-lyase from Escherichia coli (PMID 12596860).
  - forward direction; recombinant; pH 7.8, 37 °C; Km(L-2,3-Diaminopropanoate) 4.8e-05 M, Vmax/Km(L-2,3-Diaminopropanoate) 9.667 l g^-1 s^-1, Vmax 0.0004167 mol s^-1 g^-1
Salmonella typhimurium: diaminopropionate ammonia-lyase (EC 4.3.1.15), dpaL (P40817). Source: Gene cloning, purification, and characterization of 2,3-diaminopropionate ammonia-lyase from Escherichia coli (PMID 12596860).
  - forward direction

Reaction: H2O + L-2,3-Diaminopropanoate <-> Pyruvate + 2 NH3 (SABIO-RK)